Ptprm: innate immunity interactions
Curated in InnateDB. Organism: Mus musculus.

Zfp322a interacts with Ptprm (physical association; Ptprm dna). chromatin immunoprecipitation array, embryonic stem cell line, PMID 24550733